Caption: An outline of the calcineurin signaling pathway. Calcineurin, a serine/threonine protein phosphatase, is activated by calcium and calmodulin after intracellular calcium levels are elevated for a sustained period of time. Activated calcineurin dephosphorylates several substrates, including the NFAT transcription factors, which then translocate from the cytoplasm to the nucleus and activate a tissue-specific set of genes. In muscle, this set of genes includes MCIP-1, the protein product of which inhibits calcineurin, resulting in a negative feedback loop. Nuclear GSK-3β rephosphorylates nuclear NFATs, so that they are inactivated and exported from the nucleus.
Paper: Calcineurin initiates smooth muscle differentiation in neural crest stem cells. Kris M. Mann, et al. J Cell Biol. 2004 May 24;165(4):483-491. PMC2172346, F1
Pathway figure: An outline of the calcineurin signaling pathway
